Organism: Escherichia coli K-12 MG1655
Source: RegulonDB 14.5
Regulator type: small RNA
Targets: 7 genes (1 activated, 6 repressed, 0 both)
Sequences: binding site in capitals, flanks in lower case

Regulated transcription units and genes:
- ompF: ompF, outer membrane porin F
    repressor, site aaaaaaaccaTGAGGGTAATAAATAATGATGAAGCgcaatattct at -3.0 from the first gene; weak evidence (inferred from physical interaction; inferred from direct assay; inferred from mutant phenotype; inferred from expression pattern). PMID 1702997, 17264113, 34210798, 6201848, 7534474
    repressor, site aaaaaaaccaTGAGGGTAATAAATAATGATGAAGCgcaatattct at -3.0 from the first gene; weak evidence (inferred from physical interaction; inferred from direct assay; inferred from high throughput direct assay; inferred from expression pattern). PMID 1702997, 17264113, 36860088, 6201848, 7534474
- lrp: lrp, DNA-binding transcriptional dual regulator Lrp
    repressor, site gagtagggaaGGAATACAGAGAGACAATAATAATGGTAGATAGcaagaagcgc at -6.0 from the first gene; strong evidence (inferred from expression pattern; site mutation; inferred from high throughput direct assay). PMID 22324810, 27137887, 36860088
- cpxRA: cpxR, DNA-binding transcriptional dual regulator CpxR; cpxA, sensor histidine kinase CpxA
    repressor, site aatcctgttaGTTGATGATGAccgagagctg at 23.0 from the first gene; weak evidence (inferred from mutant phenotype). PMID 22324810
- phoE: phoE, outer membrane porin PhoE
    repressor, site actctggcatTAGTGGTGATGGgcattgtggc at 27.5 from the first gene; weak evidence (inferred from mutant phenotype). PMID 22324810
- oppA: oppA, oligopeptide ABC transporter periplasmic binding protein
    activator, site tgaatcaccaGAATAAATAAAGTCGGTGATAgtaatacgta at -131.0 from the first gene; weak evidence (inferred by computational analysis; inferred from expression pattern; inferred from mutant phenotype; inferred from high throughput direct assay). PMID 36860088
- tcyJ: tcyJ, cystine ABC transporter periplasmic binding protein
    repressor, site caacattcggGGTGAATAtgaaattagc at -3.5 from the first gene; weak evidence (inferred by computational analysis; inferred from expression pattern; inferred from high throughput direct assay). PMID 36860088

Regulon: MicF regulon
Encoded by: micF
Also called: MicF; Stc
